Dystrophin glycoprotein complex, neuromuscular junction variant
Organism: Homo sapiens
Complex Portal accession: CPX-2443

A plasma membrane transmembrane complex that links the actin cytoskeleton to the extracellular matrix. At the post-synaptic neuromuscular junction (NMJ) is involved in receptor clustering and synaptic transmission, stabilizing neurotransmitter acetylcholine receptors. It also plays a role in a number of important signaling cascades acting at the NMJ, such as the agrin/muscle-specific kinase MUSK (O15146), NOS1 (P29475), and Ca2+/calmodulin-dependent protein kinase II (CAMKII)-mediated signaling pathways.

Properties: At the NMJ, UTRN establishes the link with the DGC through binding to DAG1 beta chain and DTNA (Q9Y4J8-2), respectively. The DAG1 beta chain binds to the extracellular DAG1 alpha chain, which may then link to LAMB2 (P55268), LAMA4 (Q16363), and LAMA5 (O15230) but also the proteoglycans AGRIN (O00468) and HSPG/perlecan (P98160). Perlecan is necessary for synaptic localization of acetylcholine esterase, which is involved in termination of cholinergic neurotransmission. The synaptic localization of DAG1 beta chain is dependent on the presence of MUSK, which is important for stabilization of acetylcholine receptors clusters and linkage of these clusters to the UGC at the crests of the junctional folds.

Gene Ontology: plasma membrane (GO:0005886); dystrophin-associated glycoprotein complex (GO:0016010); neuromuscular junction (GO:0031594)

Components:
UTRN (Utrophin, UniProt P46939)
SGCG (Gamma-sarcoglycan, UniProt Q13326)
SNTA1 (Alpha-1-syntrophin, UniProt Q13424)
SNTB1 (Beta-1-syntrophin, UniProt Q13884)
DAG1 processed chain (Dystroglycan 1, UniProt Q14118-PRO_0000021065)
DAG1 processed chain (Dystroglycan 1, UniProt Q14118-PRO_0000021066)
SSPN (Sarcospan, UniProt Q14714)
SGCB (Beta-sarcoglycan, UniProt Q16585)
SGCA (Alpha-sarcoglycan, UniProt Q16586)
SGCD (Delta-sarcoglycan, UniProt Q92629)
DTNA (Dystrobrevin alpha, UniProt Q9Y4J8-2)

Evidence: biological system reconstruction evidence based on inference from background scientific knowledge used in manual assertion (ECO:0005547)
References: PMID 19899002, PMID 29068540